OR5D18 (Homo sapiens): relations recorded in Comparative Toxicogenomics Database
Pathway Commons computed the links between genes from records about chemicals. Many just mean that two genes share a chemical or a treatment in the cited papers.

OR5D18 is affected by CGP 52608 [PMID 28238834]; benzo[a]pyrene [PMID 22316170, 27901495]; methylparaben [PMID 17121429]; permethrin [PMID 37047231]; valproic acid [PMID 29154799].
OR5D18 is in a complex with RORA.